1,2-dioleoyloxy-3-(trimethylammonium)propane
Rattus norvegicus, Comparative Toxicogenomics Database, MeSH C070046

Interactions in context:
- [1,2-dioleoyloxy-3-(trimethylammonium)propane co-treated with Cholesterol] results in increased expression of FGF7 protein (PMID 16034455)
- [1,2-dioleoyloxy-3-(trimethylammonium)propane co-treated with Cholesterol] results in increased expression of IGF1 protein (PMID 16034455)
- [1,2-dioleoyloxy-3-(trimethylammonium)propane co-treated with Cholesterol] results in increased expression of IGFBP3 protein (PMID 16034455)
- [1,2-dioleoyloxy-3-(trimethylammonium)propane co-treated with Cholesterol] results in increased expression of VEGFA protein (PMID 16034455)
